Organism: Pseudomonas aeruginosa PAO1
Location: Periplasmic
General function: transport
Specific function: transporter activity

Gene Ontology
Function: transporter activity
Process: transport

Protein: probable binding protein component of ABC transporter (PA5096)